Organism: Novosphingobium aromaticivorans (strain ATCC 700278 / DSM 12444 / CCUG 56034 / CIP 105152 / NBRC 16084 / F199)

Sub-pathway: N-acetyl-alpha-D-glucosamine 1-phosphate from alpha-D-glucosamine 6-phosphate (route II)
Step 2 of 2: Bifunctional protein GlmU, gene glmU (Saro_1199), UniProt Q2G929, EC 2.7.7.23, 2.3.1.157
  alpha-D-glucosamine 1-phosphate + acetyl-CoA = N-acetyl-alpha-D-glucosamine 1-phosphate + CoA + H(+) [RHEA:13725]
  N-acetyl-alpha-D-glucosamine 1-phosphate + UTP + H(+) = UDP-N-acetyl-alpha-D-glucosamine + diphosphate [RHEA:13509]
  Cofactors: Mg(2+)
  Location: Cytoplasm
  Function: Catalyzes the last two sequential reactions in the de novo biosynthetic pathway for UDP-N-acetylglucosamine (UDP-GlcNAc). The C-terminal domain catalyzes the transfer of acetyl group from acetyl coenzyme A to glucosamine-1-phosphate (GlcN-1-P) to produce N-acetylglucosamine-1-phosphate (GlcNAc-1-P), which is converted into UDP-GlcNAc by the transfer of uridine 5-monophosphate (from uridine 5-triphosphate), a reaction catalyzed by the N-terminal domain.
  Evidence for the pathway: by sequence model

Sub-pathway: UDP-N-acetyl-alpha-D-glucosamine from N-acetyl-alpha-D-glucosamine 1-phosphate
Step 1 of 1: Bifunctional protein GlmU, gene glmU (Saro_1199), UniProt Q2G929, EC 2.7.7.23, 2.3.1.157
  alpha-D-glucosamine 1-phosphate + acetyl-CoA = N-acetyl-alpha-D-glucosamine 1-phosphate + CoA + H(+) [RHEA:13725]
  N-acetyl-alpha-D-glucosamine 1-phosphate + UTP + H(+) = UDP-N-acetyl-alpha-D-glucosamine + diphosphate [RHEA:13509]
  Cofactors: Mg(2+)
  Location: Cytoplasm
  Function: Catalyzes the last two sequential reactions in the de novo biosynthetic pathway for UDP-N-acetylglucosamine (UDP-GlcNAc). The C-terminal domain catalyzes the transfer of acetyl group from acetyl coenzyme A to glucosamine-1-phosphate (GlcN-1-P) to produce N-acetylglucosamine-1-phosphate (GlcNAc-1-P), which is converted into UDP-GlcNAc by the transfer of uridine 5-monophosphate (from uridine 5-triphosphate), a reaction catalyzed by the N-terminal domain.
  Evidence for the pathway: by sequence model

Pathway: UDP-N-acetyl-alpha-D-glucosamine biosynthesis (nucleotide-sugar biosynthesis) in Novosphingobium aromaticivorans (strain ATCC 700278 / DSM 12444 / CCUG 56034 / CIP 105152 / NBRC 16084 / F199).
